MNXR103827: RE3176

Reaction: 3(S)-hydroxy-tetracosa-12,15,18,21-all-cis-tetraenoyl-CoA (MNXM1101989) = Trans,cis,cis,cis,cis-2,12,15,18,21-tetracosapentaenoyl-CoA (MNXM1102086) + H2O (WATER)
Mass and charge balanced.
Compounds:
- 3(S)-hydroxy-tetracosa-12,15,18,21-all-cis-tetraenoyl-CoA (MNXM1101989; biggM:CE4849), C45H70N7O18P3S, charge -4, SMILES CC/C=C\C/C=C\C/C=C\C/C=C\CCCCCCCC[C@H](O)CC(=O)SCCNC(=O)CCNC(=O)[C@H](O)C(C)(C)COP(=O)([O-])OP(=O)([O-])OC[C@@H]1O[C@H](N2C=NC3=C(N)N=CN=C32)[C@H](O)[C@@H]1OP(=O)([O-])[O-]
- Trans,cis,cis,cis,cis-2,12,15,18,21-tetracosapentaenoyl-CoA (MNXM1102086; biggM:CE4853), C45H68N7O17P3S, charge -4, SMILES CC/C=C\C/C=C\C/C=C\C/C=C\CCCCCCCC/C=C/C(=O)SCCNC(=O)CCNC(=O)[C@H](O)C(C)(C)COP(=O)([O-])OP(=O)([O-])OC[C@@H]1O[C@H](N2C=NC3=C(N)N=CN=C32)[C@H](O)[C@@H]1OP(=O)([O-])[O-]
- H2O (WATER; mnx:WATER), H2O, charge 0, SMILES [H]O[H]

The same reaction in each source database:
- BiGG RE3176C (RE3176): H2O H2O + Trans,cis,cis,cis,cis-2,12,15,18,21-tetracosapentaenoyl-CoA = 3(S)-hydroxy-tetracosa-12,15,18,21-all-cis-tetraenoyl-CoA
- BiGG RE3176R (RE3176): H2O H2O + Trans,cis,cis,cis,cis-2,12,15,18,21-tetracosapentaenoyl-CoA = 3(S)-hydroxy-tetracosa-12,15,18,21-all-cis-tetraenoyl-CoA
